Narbomycin
KEGG compound C11998

[Properties]
  Formula: C28H47NO7
  Exact mass: 509.3353
  Mol weight: 509.67
  Sequence: 0 Mtk  1 Mtd  2 Man  3 Mte  4 Mtk  5 Mtn  6 Mtn
  Type: PK
  Organism: Streptomyces venezuelae
  Gene: 0-2 pikA1 [UP:Q9ZGI5]; 3-4 pikA2 [UP:Q9ZGI4]; 5 pikA3 [UP:Q9ZGI3]; 6 pikA4 [UP:Q9ZGI2]

[Reactions]
  Narbonolide + dTDP-D-desosamine <=> Narbomycin + dTDP (R06461, EC 2.4.1.277)
  Narbomycin + 2 Reduced ferredoxin + 2 H+ + Oxygen <=> Pikromycin + 2 Oxidized ferredoxin + H2O (R06464, EC 1.14.15.33)
  Narbomycin + 2 Reduced ferredoxin + 2 H+ + Oxygen <=> Neopikromycin + 2 Oxidized ferredoxin + H2O (R10626, EC 1.14.15.33, 1.14.13.185)
  Narbomycin + 4 Reduced ferredoxin + 4 H+ + 2 Oxygen <=> Novapikromycin + 4 Oxidized ferredoxin + 2 H2O (R10627, EC 1.14.15.33, 1.14.13.185)

[Pathways]
  Biosynthesis of 12-, 14- and 16-membered macrolides (map00522)
  Metabolic pathways (map01100)
  Biosynthesis of secondary metabolites (map01110)

[Modules]
  Pikromycin/methymycin biosynthesis, methylmalonyl-CoA + malonyl-CoA => narbonolide/10-deoxymethynolide => pikromycin/methymycin (M00776)

[Classification]
  Lipids > PK  Polyketides > PK04 Macrolides and lactone polyketides

[Cross-references]
  CAS: 6036-25-5
  PubChem: 14159
  ChEBI: 29649
  J-GLOBAL: J39.493I
